Effects of circRNAs on the Warburg effect-associated signaling pathways
Tip of the Iceberg: Roles of CircRNAs in Cancer Glycolysis. Tan Li, et al. Onco Targets Ther. 2021;14:2379-2395. PMC8039208, F4

The effects of circRNAs on the Warburg effect-associated signaling pathways. This figure indicates the effects of circRNAs on the Warburg effect-associated signaling pathways. It shows how circRNAs interact with these metabolic pathways by enzymes and transporters associated with the Warburg effect. The majority of circRNAs can antagonize microRNAs to indirectly produce effects. HIF1-α regulates GLUT, HK2, PDK, LDHA. The PI3K/Akt pathway promotes glucose GLUT, HK2, PFK2, pyruvate kinase M2 (PKM2), and PDK. The change of RAS pathway up-regulated HK2. P53 up-regulated GLUT, HK2. The STAT3 pathway promotes HK2. Wnt/β-catenin pathway up-regulates PDK transcription while promoting c-myc. The positive relationships are shown by arrows, and the negative relationships are shown by short dashes.

Text mining of the figure suggests these Homo sapiens genes: HK2, GPI, STAT3, FLOT2, GAPDH, PGK1, AKT1, ENO1, LDHA
